Curated chemical-gene interactions, Comparative Toxicogenomics Database
Organism: Mus musculus

Effects on cell and tissue processes:
- the compound results in increased negative regulation of cell population proliferation, in NIH 3T3 Cells (PMID 28801140)

Compound: longikaurin A (MeSH C581034)
